brassinolide biosynthesis I (part 1 of 2)

Organisms with evidence: Zea mays, Arabidopsis thaliana
Source: PlantCyc 17.0

Reactions in order (part 1 of 2):
1. campesterol => campest-4-en-3β-ol (EC 5.3.3.1; RXN-709)
   enzyme: Δ5-3-ketosteroid isomerase [Arabidopsis thaliana], gene not recorded
   enzyme: Δ5-Δ4-isomerase [Arabidopsis thaliana], gene not recorded; evidence: PMID 10398719, 10550629. Note: Enzymes that catalyze the conversion from 3β-hydroxyl-Δ5,6-steroids to 3-oxo-Δ4,5-steroids have been reported in bacteria and mammals. In bacteria, 3β-hydroxysteroid dehydrogenase and Δ5,6-Δ4,5-isomerase exist as two separate proteins. In mammals, however, both enzymatic activities appear to reside within a single Δ5-3βHSD protein (3β-hydroxysteroid dehydrogenase/Δ5-Δ4-isomerase) [PMID 2243100, 1944309, 2050270]. In plants, campest-4-en-3β-ol has been identified as a metabolite of campesterol in det2 mutant plants as well as detected as an endogenous sterol in Arabidopsis and C.roseus. Moreover the same study showed that campest-4-en-3β-ol was readily converted into campest-4-en-3-one. This suggests that, in plants, the conversion of campesterol into campest-4-en-3-one occurs via a first step of isomerization of Δ5,6 to Δ4,5 (Δ5,6-Δ4,5-isomerase) followed by the dehydrogenation of the 3β-hydroxy-Δ5,6 intermediate (3β-hydroxysteroid dehydrogenase). Important note: it has also been postulated that in plants this conversion may also be catalyzed by a single Δ5-3βHSD as is the case in mammals. Several proteins homologous to the mammalian Δ5-3βHSD have been identified in plants. A Δ5-3βHSD from Digitalis lanata was shown to have 3β-hydroxysteroid dehydrogenase activity (studied from the conversion of pregnenolone into isoprogesterone) but maybe lacking the isomerase activity. At the time of this review this enzyme has not been purified.
2. campest-4-en-3β-ol + NAD+ => campest-4-en-3-one + NADH + H+ (EC 1.1.1.357; RXN-710)
   enzyme: 3β-hydroxysteroid dehydrogenase [Arabidopsis thaliana], gene not recorded; evidence: PMID 10398719, 10550629. Note: Enzymes that catalyze the conversion from 3β-hydroxyl-Δ5,6-steroids to 3-oxo-Δ4,5-steroids have been reported in bacteria and mammals. In bacteria, 3β-hydroxysteroid dehydrogenase and Δ5,6-Δ4,5-isomerase exist as two separate proteins. In mammals, however, both enzymatic activities appear to reside within a single Δ5-3βHSD protein (3β-hydroxysteroid dehydrogenase/Δ5-Δ4-isomerase) [PMID 2243100, 1944309, 2050270]. In plants, campest-4-en-3β-ol has been identified as a metabolite of campesterol in det2 mutant plants as well as detected as an endogenous sterol in Arabidopsis and C.roseus. Moreover the same study showed that campest-4-en-3β-ol was readily converted into campest-4-en-3-one. This suggests that, in plants, the conversion of campesterol into campest-4-en-3-one occurs via a first step of isomerization of Δ5,6 to Δ4,5 (Δ5,6-Δ4,5-isomerase) followed by the dehydrogenation of the 3β-hydroxy-Δ5,6 intermediate (3β-hydroxysteroid dehydrogenase). Important note: it has also been postulated that in plants this conversion may also be catalyzed by a single Δ5-3βHSD as is the case in mammals. Several proteins homologous to the mammalian Δ5-3βHSD have been identified in plants. A Δ5-3βHSD from Digitalis lanata was shown to have 3β-hydroxysteroid dehydrogenase activity (studied from the conversion of pregnenolone into isoprogesterone) but maybe lacking the isomerase activity. At the time of this review no enzyme catalyzing this reaction has been purified.
   enzyme: 3β-hydroxylsteroid dehydrogenase [Arabidopsis thaliana], gene not recorded; evidence: PMID 15286289
3. H+ + campest-4-en-3-one + NADPH => (5α)-campestan-3-one + NADP+ (EC 1.3.1.22; RXN-711)
   enzyme: (24R)-24-methylcholest-4-en-3-one 5alpha-reductase [Zea mays], encoded by na1; evidence: PMID 22106275. Note: Mutants accumulate the substrate for the Arabidopsis ortholog DET2, and have greatly reduced levels of downstream brassinosteroid intermediates. Mutants have reduced plant height and feminized tassels, aka tassel seed.
   enzyme: (24R)-24-methylcholest-4-en-3-one 5α-reductase [Arabidopsis thaliana], encoded by DET2 (AT2G38050); evidence: PMID 12324600, 10398719. Note: The DET2 enzyme plays a role in brassinosteroid biosynthesis.
   enzyme: campest-4-en-3-one,NADPH:steroid 5α-reductase [Arabidopsis thaliana], encoded by DET2 (AT2G38050); evidence: PMID 12324600, 10398719. Note: The DET2 enzyme plays a role in brassinosteroid biosynthesis.
4. (5α)-campestan-3-one + a reduced two electron carrier => campestanol + an oxidized electron carrier (EC 1.1; RXN-712)
   no enzyme is linked to this step in the database
5. campestanol + dioxygen + a reduced [NADPH-hemoprotein reductase] => 6-deoxocathasterone + H2O + an oxidized [NADPH-hemoprotein reductase] (EC 1.14.14.178; RXN-773)
   enzyme: campestanol 22α-hydroxylase [Arabidopsis thaliana], encoded by CYP90B1 (AT3G50660); evidence: PMID 16460510, 11489171, 11319239, 12350224. Note: In Arabidopsis DWF4 encodes a cytochrome P450 monooxygenases described as a steroid 22α hydroxylase. The phenotype of Arabidopsis dwf4 mutant plants, shown to accumulate 22α-hydroxylated precursors, is rescued by feeding of 22α-hydroxylated brassinosteroids to the mutant plants. Similarly, the ectopic overexpression of the DWF4 cDNA increases the levels of 22α-hydroxylated brassinosteroids. Brassinazole, a triazole-type brassinosteroid biosynthesis inhibitor inducing dwarfism in various plant species, was shown to inhibit hydroxylation of brassinosteroids at position C-22 by binding the DWF4 protein. Key notes on the enzyme: Addition of brassinazole to the E.coli-expressed recombinant DWF4 protein induced a type II absorbance shift of the heme Soret band from 416 to 421 nm, indicating that the triazole group of brassinazole directly coordinates with the heme iron of DWF4. The dissociation constant Kd for brassinazole is 1.05 μM. Similarly, the triazole-type fungicide triadimefon was shown to induce a brassinosteroid-deficient phenotype and to bind the DWF4 protein (Kd=2.5 μM). In both experiments, the recombinant DWF4 proteins was unable to catalyze the conversion of campesterol to its hydroxylated form. The lack of electron-transport system (NADPH-cytochrome P450 reductase, cytochrome b5, NADH- cytochrome b5 reductase) in E.coli was postulated to be the cause of this observation [PMID 12350224, 11319239]. In a recent report, however, the gene was reported to have been expressed in E. coli from which it was partially purified. The recombinant protein was able to catalyze the hydroxylation of a variety of C27, C28 and C29 sterols: cholesterol (C27) was the best substrate, followed by campesterol (C28), while sitosterol (C29) was a poor substrate.
6. 6-deoxocathasterone + dioxygen + a reduced [NADPH-hemoprotein reductase] => 6-deoxoteasterone + H2O + an oxidized [NADPH-hemoprotein reductase] (EC 1.14.14.147; RXN-774)
   enzyme: 6-deoxocathasterone hydroxylase [Arabidopsis thaliana], encoded by CYP90A1 (AT5G05690); evidence: PMID 8612270
7. 6-deoxoteasterone + dioxygen + a reduced [NADPH-hemoprotein reductase] => 3-dehydro-6-deoxoteasterone + H2O + an oxidized [NADPH-hemoprotein reductase] (EC 1.14.19.79; RXN-775)
   no enzyme is linked to this step in the database
8. 3-dehydro-6-deoxoteasterone + a reduced two electron carrier => 6-deoxotyphasterol + an oxidized electron carrier (EC 1.1.99; RXN-776)
   no enzyme is linked to this step in the database
9. 6-deoxotyphasterol + dioxygen + a reduced [NADPH-hemoprotein reductase] => 6-deoxocastasterone + H2O + an oxidized [NADPH-hemoprotein reductase] (EC 1.14.14; RXN-777)
   enzyme: C-6 oxidase [Zea mays], encoded by Zm00001d033180; evidence: PMID 22292043. Note: Mutants also have altered leaf morphology and floral defects. Brd1-m1 mutants are rescued by application of brassinolide. The meristem is normal in size but some tissues exhibit differences in cellular structure. Like rice, the maize genome appears to contain only one copy of the BR C-6 oxidase.
   enzyme: 6-deoxotyphasterol C-23 hydroxylase [Arabidopsis thaliana], encoded by CYP90D1 (AT3G13730); evidence: PMID 17138693. Note: CYP90C1 and CYP90D1 were found to be brassinosteroid (BR) C-23 hydroxylases involved in BR biosynthesis. They are functional redundant. Double mutants displayed the characteristic BR-deficient dwarf phenotype which was not seen in neither of the single mutants. CYP90C1 and CYP90D1 were expressed in insect cells, respectively. The recombinant proteins in the microsomal fractions were assayed for substrate specificities and enzyme activities. CYP90C1 and 90D1 exhibited similar enzyme kinetics in the in vitro assays. Both enzymes had much higher activities with substrates 3-epi-6-deoxocathasterone, (22S,24R)-22-hydroxy-5alpha-ergostan-3-one, and (22S,24R)-22-hydroxyergost-4-en-3-one. On the other hand, (22S)-22-hydroxycampesterol and 6-deoxocathasterone were poor substrates. Between the two enzymes, CYP90D1 had lower substrate Kms and higher enzyme efficiencies as measured by Kcat/Km.
   enzyme: 6-deoxotyphasterol C-23 hydroxylase [Arabidopsis thaliana], encoded by CYP90C1 (AT4G36380); evidence: PMID 17138693, 15703058. Note: Two Arabidopsis mutant lines (null alleles) rot3-1 and rot3-4 could only be rescued by exogenous application of castasterone or brassinolide. Moreover, these lines accumulate two brassinolide intermediates: typhasterol and 6-deoxotyphasterol. It was therefore postulated that the product of this gene is likely to be involved in the conversion of TY to CS and 6-deoxo-TY to 6-deoxo-CS. CYP90C1 and CYP90D1 were later found to be brassinosteroid (BR) C-23 hydroxylases involved in BR biosynthesis. They are functional redundant. Double mutants displayed the characteristic BR-deficient dwarf phenotype which was not seen in neither of the single mutants. CYP90C1 and CYP90D1 were expressed in insect cells, respectively. The recombinant proteins in the microsomal fractions were assayed for substrate specificities and enzyme activities. CYP90C1 and 90D1 exhibited similar enzyme kinetics in the in vitro assays. Both enzymes had much higher activities with substrates 3-epi-6-deoxocathasterone, (22S,24R)-22-hydroxy-5alpha-ergostan-3-one, and (22S,24R)-22-hydroxyergost-4-en-3-one. On the other hand, (22S)-22-hydroxycampesterol and 6-deoxocathasterone were poor substrates. Between the two enzymes, CYP90D1 had lower substrate Kms and higher enzyme efficiencies as measured by Kcat/Km.
10. 6-deoxocastasterone + dioxygen + a reduced [NADPH-hemoprotein reductase] => 6α-hydroxy-6-deoxocastasterone + H2O + an oxidized [NADPH-hemoprotein reductase] (EC 1.14.14; RXN-778)
   enzyme: 6-deoxocastasterone 6-oxidase [Arabidopsis thaliana], encoded by CYP85A2 (AT3G30180); evidence: PMID 12529536, 18685225. Note: CYP85A2 is a multi-functional enzyme. First it was found to be a brassinosteroid C-6 oxidase. Using a yeast transformation system, CYP85A2 was found to catalyze multiple steps in brassinosteroid biosynthesis, specifically C-6 oxidation of 6-deoxoteasterone to teasterone, 3-dehydro-6-deoxoteasterone to 3-dehydroteasterone, 6-deoxotyphasterol to typhasterol, and 6-deoxocastasterone to castasterone. CYP85A2 is a stronger C-6 oxidase than its homolog CYP85A1. In addition to be a brassinosteroid C-6 oxidase, CYP85A2 was shown to be a brassinolide synthase catalyzing the last lactonization step in brassinosteroid biosynthesis [PMID 16024588, 15710611]. In a most recent publication, CYP85A2 was found to be able to convert teasterone and typhasterol to 7-ox-teasterone and 7-ox-typhasterol respectively. It indicated that CYP85A2 also catalyzes lactonization reactions of teasterone and typhasterol. Both 7-ox-teasterone and 7-ox-typhasterol were detected in Arabidopsis and were found more active than teasterone and typhasterol on stimulating hypocotyl elongation.
   enzyme: 6-deoxocastasterone C6-oxidase [Arabidopsis thaliana], encoded by CYP85A1 (AT5G38970); evidence: PMID 11402205. Note: The biosynthesis of brassinosteroids is branched two parallel pathways, the early and late C-6 oxidation pathways according to the C-6 oxidation status of the compounds. In Arabidopsis, the C-6 oxidation of many brassinosteroids (but not all) is catalyzed by a steroid-6-oxidase encoded by the AtBR6Ox gene. This protein has characteristics of cytochrome P450 (consensus heme-binding sequence, N-terminal hydrophobic anchor-domain to the endoplasmic reticulum) and is designated CYP85A1. This steroid -6-oxidase has a broad substrate specificity and, when expressed in yeast, can catalyze the conversion of 6-deoxoteasterone to teasterone, 3-dehydro-6-deoxoteasterone to 3-dehydroteasterone, 6-deoxothyphasterol to typhasterol and 6-deoxocastasterone to castasterone. At the time of this review the enzyme has not been purified.
11. 6α-hydroxy-6-deoxocastasterone + a reduced [NADPH-hemoprotein reductase] + dioxygen => castasterone + an oxidized [NADPH-hemoprotein reductase] + H2O (EC 1.14.19; RXN-779)
   enzyme: castasterone synthase [Arabidopsis thaliana], encoded by CYP85A2 (AT3G30180); evidence: PMID 12529536, 18685225. Note: CYP85A2 is a multi-functional enzyme. First it was found to be a brassinosteroid C-6 oxidase. Using a yeast transformation system, CYP85A2 was found to catalyze multiple steps in brassinosteroid biosynthesis, specifically C-6 oxidation of 6-deoxoteasterone to teasterone, 3-dehydro-6-deoxoteasterone to 3-dehydroteasterone, 6-deoxotyphasterol to typhasterol, and 6-deoxocastasterone to castasterone. CYP85A2 is a stronger C-6 oxidase than its homolog CYP85A1. In addition to be a brassinosteroid C-6 oxidase, CYP85A2 was shown to be a brassinolide synthase catalyzing the last lactonization step in brassinosteroid biosynthesis [PMID 16024588, 15710611]. In a most recent publication, CYP85A2 was found to be able to convert teasterone and typhasterol to 7-ox-teasterone and 7-ox-typhasterol respectively. It indicated that CYP85A2 also catalyzes lactonization reactions of teasterone and typhasterol. Both 7-ox-teasterone and 7-ox-typhasterol were detected in Arabidopsis and were found more active than teasterone and typhasterol on stimulating hypocotyl elongation.
   enzyme: 6α-hydroxy-castasterone C6-oxidase [Arabidopsis thaliana], encoded by CYP85A1 (AT5G38970); evidence: PMID 11402205. Note: The biosynthesis of brassinosteroids is branched two parallel pathways, the early and late C-6 oxidation pathways according to the C-6 oxidation status of the compounds. In Arabidopsis, the C-6 oxidation of many brassinosteroids (but not all) is catalyzed by a steroid-6-oxidase encoded by the AtBR6Ox gene. This protein has characteristics of cytochrome P450 (consensus heme-binding sequence, N-terminal hydrophobic anchor-domain to the endoplasmic reticulum) and is designated CYP85A1. This steroid -6-oxidase has a broad substrate specificity and, when expressed in yeast, can catalyze the conversion of 6-deoxoteasterone to teasterone, 3-dehydro-6-deoxoteasterone to 3-dehydroteasterone, 6-deoxothyphasterol to typhasterol and 6-deoxocastasterone to castasterone. At the time of this review the enzyme has not been purified.
   enzyme: castasterone synthase [Solanum lycopersicum], encoded by CYP85A3; evidence: PMID 15710611. Note: The recombinant Lycopersicon esculentum CYP85A3 gene expressed into yeast was able to catalyze the conversion of 6-deoxocastasterone to both castasterone and brassinolide.
12. 6-deoxotyphasterol + dioxygen + a reduced [NADPH-hemoprotein reductase] => 6-hydroxytyphasterol + H2O + an oxidized [NADPH-hemoprotein reductase] (EC 1.14.14; RXN-4241)
   enzyme: 6-deoxotyphasterol 6-oxidase [Arabidopsis thaliana], encoded by CYP85A2 (AT3G30180); evidence: PMID 12529536, 18685225. Note: CYP85A2 is a multi-functional enzyme. First it was found to be a brassinosteroid C-6 oxidase. Using a yeast transformation system, CYP85A2 was found to catalyze multiple steps in brassinosteroid biosynthesis, specifically C-6 oxidation of 6-deoxoteasterone to teasterone, 3-dehydro-6-deoxoteasterone to 3-dehydroteasterone, 6-deoxotyphasterol to typhasterol, and 6-deoxocastasterone to castasterone. CYP85A2 is a stronger C-6 oxidase than its homolog CYP85A1. In addition to be a brassinosteroid C-6 oxidase, CYP85A2 was shown to be a brassinolide synthase catalyzing the last lactonization step in brassinosteroid biosynthesis [PMID 16024588, 15710611]. In a most recent publication, CYP85A2 was found to be able to convert teasterone and typhasterol to 7-ox-teasterone and 7-ox-typhasterol respectively. It indicated that CYP85A2 also catalyzes lactonization reactions of teasterone and typhasterol. Both 7-ox-teasterone and 7-ox-typhasterol were detected in Arabidopsis and were found more active than teasterone and typhasterol on stimulating hypocotyl elongation.
   enzyme: 6-deoxotyphasterol C6-oxidase [Arabidopsis thaliana], encoded by CYP85A1 (AT5G38970); evidence: PMID 11402205. Note: The biosynthesis of brassinosteroids is branched two parallel pathways, the early and late C-6 oxidation pathways according to the C-6 oxidation status of the compounds. In Arabidopsis, the C-6 oxidation of many brassinosteroids (but not all) is catalyzed by a steroid-6-oxidase encoded by the AtBR6Ox gene. This protein has characteristics of cytochrome P450 (consensus heme-binding sequence, N-terminal hydrophobic anchor-domain to the endoplasmic reticulum) and is designated CYP85A1. This steroid -6-oxidase has a broad substrate specificity and, when expressed in yeast, can catalyze the conversion of 6-deoxoteasterone to teasterone, 3-dehydro-6-deoxoteasterone to 3-dehydroteasterone, 6-deoxothyphasterol to typhasterol and 6-deoxocastasterone to castasterone. At the time of this review the enzyme has not been purified.
   follows step 8
13. 6-hydroxytyphasterol + a reduced [NADPH-hemoprotein reductase] + dioxygen => typhasterol + an oxidized [NADPH-hemoprotein reductase] + H2O (EC 1.14.19; RXN-16171)
   enzyme: 6-hydroxytyphasterol 6-dehydrogenase [Arabidopsis thaliana], encoded by CYP85A2 (AT3G30180); evidence: PMID 12529536, 18685225. Note: CYP85A2 is a multi-functional enzyme. First it was found to be a brassinosteroid C-6 oxidase. Using a yeast transformation system, CYP85A2 was found to catalyze multiple steps in brassinosteroid biosynthesis, specifically C-6 oxidation of 6-deoxoteasterone to teasterone, 3-dehydro-6-deoxoteasterone to 3-dehydroteasterone, 6-deoxotyphasterol to typhasterol, and 6-deoxocastasterone to castasterone. CYP85A2 is a stronger C-6 oxidase than its homolog CYP85A1. In addition to be a brassinosteroid C-6 oxidase, CYP85A2 was shown to be a brassinolide synthase catalyzing the last lactonization step in brassinosteroid biosynthesis [PMID 16024588, 15710611]. In a most recent publication, CYP85A2 was found to be able to convert teasterone and typhasterol to 7-ox-teasterone and 7-ox-typhasterol respectively. It indicated that CYP85A2 also catalyzes lactonization reactions of teasterone and typhasterol. Both 7-ox-teasterone and 7-ox-typhasterol were detected in Arabidopsis and were found more active than teasterone and typhasterol on stimulating hypocotyl elongation.
   enzyme: 6-hydroxytyphasterol 6-dehydrogenase [Arabidopsis thaliana], encoded by CYP85A1 (AT5G38970); evidence: PMID 11402205. Note: The biosynthesis of brassinosteroids is branched two parallel pathways, the early and late C-6 oxidation pathways according to the C-6 oxidation status of the compounds. In Arabidopsis, the C-6 oxidation of many brassinosteroids (but not all) is catalyzed by a steroid-6-oxidase encoded by the AtBR6Ox gene. This protein has characteristics of cytochrome P450 (consensus heme-binding sequence, N-terminal hydrophobic anchor-domain to the endoplasmic reticulum) and is designated CYP85A1. This steroid -6-oxidase has a broad substrate specificity and, when expressed in yeast, can catalyze the conversion of 6-deoxoteasterone to teasterone, 3-dehydro-6-deoxoteasterone to 3-dehydroteasterone, 6-deoxothyphasterol to typhasterol and 6-deoxocastasterone to castasterone. At the time of this review the enzyme has not been purified.

Identifier: PWY-699
Pathway class: Brassinosteroid Biosynthesis
Part of: superpathway of C28 brassinosteroid biosynthesis
Linked pathways: campesterol -> phytosterol biosynthesis (plants)
Expected taxonomic range: Embryophyta
References: PMID 11746219, 10982435, 11268216, 9865154, 14502988, 17138693, 15012241, 12376657

Summary:
Brassinosteroids are steroidal hormones that regulate the growth and development of plants. Brassinosteroids are C27, C28 and C29 steroids depending on their C-24 alkyl substituents. More than 50 free, naturally occurring brassinosteroids have been identified in plants, of which brassinolide (BL) is the most biologically active C28, and together with its C28 congeners, is distributed widely in the plant kingdom [PMID 15012241]. The biosynthesis pathway of brassinolide was initially elucidated using cultured Catharanthus roseus cells. Extensive metabolic studies suggested parallel-branched brassinolide pathways, namely the early and late C-6 oxidation pathways [PMID 14502988]. It has proposed that the late C-6 oxidation pathway plays a predominant role in the light, whereas the early C-6 oxidation pathway is dominant in the dark [PMID 10982435]. Recent studies suggest that there is a crosstalk between these parallel pathways, implying that they are not totally autonomous. The operation of an early C-22 oxidation branch of the brassinosteroid biosynthetic pathway has also been demonstrated (see brassinosteroid biosynthesis II) [PMID 12376657]. Thus, brassinosteroid biosynthesis pathways are highly networked. The identification of Arabidopsis mutants defective in enzymes of the various branches of the brassinosteroids biosynthesis pathway has been instrumental in the elucidation of the many steps of the biosynthesis of those compounds. Those mutants often display a dwarf phenotype. Although the current evidence indicates that both the early and late C-6 oxidation pathways are common in the plant kingdom, as seen in plants such as rice, pea and zinnia [PMID 11161013, 12223591, 12445121], it appears that in tomato and tobacco the late C-6 oxidation pathway is predominant as endogenous brassinosteroids of these species comprise only members of this branch [PMID 11551544, 10631252, 9990098]. A putative brassinosteroid receptor has been described: BRI1 [PMID 11268216]. Although many of the genes encoding brassinosteroid biosynthetic enzymes have been cloned using brassinosteroid biosynthetic mutants, with the exception of the enzymes encoded by DWF4 and DET2, few have been expressed and purified.
